Curated chemical-gene interactions, Comparative Toxicogenomics Database
Organism: Rattus norvegicus

Interactions in context:
- [ammonium perchlorate results in increased expression of TSHB protein] which affects the abundance of the compound (PMID 12140178)

Effects on cell and tissue processes:
- the compound deficiency results in increased chemical synaptic transmission, in CA1 Region, Hippocampal (PMID 12933695)
- the compound results in decreased membrane lipid catabolic process, in Brain, Subcellular Fractions (PMID 1991336)
- the compound results in decreased membrane lipid catabolic process, in Erythrocytes, Cell Membrane (PMID 1991336)
- the compound affects regulation of heart rate, in Cardiovascular System (PMID 2483802)

Compound: Thyroid Hormones (MeSH D013963)
